Organism: Methylacidiphilum infernorum (isolate V4) (Methylokorus infernorum (strain V4))

Sub-pathway: malonyl-CoA from acetyl-CoA
Step 1 of 1: Acetyl-coenzyme A carboxylase carboxyl transferase subunit beta, gene accD (Minf_1668), UniProt B3DWQ9, EC 2.1.3.15
  N(6)-carboxybiotinyl-L-lysyl-[protein] + acetyl-CoA = N(6)-biotinyl-L-lysyl-[protein] + malonyl-CoA [RHEA:54728]
  Cofactors: Zn(2+)
  Location: Cytoplasm
  Function: Component of the acetyl coenzyme A carboxylase (ACC) complex. Biotin carboxylase (BC) catalyzes the carboxylation of biotin on its carrier protein (BCCP) and then the CO(2) group is transferred by the transcarboxylase to acetyl-CoA to form malonyl-CoA.
  Evidence for the pathway: by sequence model

Pathway: malonyl-CoA biosynthesis (lipid metabolism) in Methylacidiphilum infernorum (isolate V4) (Methylokorus infernorum (strain V4)).
